L-leucine biosynthesis in Saccharolobus islandicus (strain M.14.25 / Kamchatka #1) (Sulfolobus islandicus)

Class: Amino-acid biosynthesis

Sub-pathway: L-leucine from 3-methyl-2-oxobutanoate
Step 2 of 4: 3-isopropylmalate dehydratase small subunit, gene leuD (M1425_0258), UniProt C3MUB4, EC 4.2.1.33
  (2R,3S)-3-isopropylmalate = (2S)-2-isopropylmalate [RHEA:32287]
  Evidence for the pathway: by sequence model
